Malonyl-CoA biosynthesis in Salinispora tropica (strain ATCC BAA-916 / DSM 44818 / JCM 13857 / NBRC 105044 / CNB-440)

Class: Lipid metabolism

Sub-pathway: malonyl-CoA from acetyl-CoA
Step 1 of 1: Acetyl-coenzyme A carboxylase carboxyl transferase subunits beta/alpha, gene accD (Strop_2505), UniProt A4X7V1, EC 2.1.3.15
  N(6)-carboxybiotinyl-L-lysyl-[protein] + acetyl-CoA = N(6)-biotinyl-L-lysyl-[protein] + malonyl-CoA [RHEA:54728]
  Cofactors: Zn(2+)
  Location: Cytoplasm
